Pathway figure: DNA methylation-mediated modulation under cold, heat, and water stress in rose plants
Paper: Engineering resilient roses: molecular insights into biotic and abiotic stress adaptation. Hammad Hussain, et al. Hortic Res. 2026 Mar;13(3). PMC12968139, F8

Caption: DNA methylation-mediated modulation under cold, heat, and water stress in rose plants. A. Cold stress induced the RhAG gene and enhanced DNA methylation of the RhAG promoter at CHH loci, leading to reduced RhAG expression and an increased number of petals in R. hybrida. In R. chinensis, cold stress expresses telo boxes in the second intron of the RcAG gene, which recruit RcTRBs, which form a repressor complex with RcCLF. This leads to low expression of RcAG through H3K27me3 deposition, resulting in an increased number of petals. In cold stress, higher temperature triggers RhAGL6 hypermethylation and elevated H3K27me3 levels on its promoter, leading to downregulation of RhAGL6 expression and abnormal receptacle formation in R. hybrida. In R. chinensis, chilling temperatures induced changes in DNA methylation, leading to a reduction in VOC emissions. This reduction increased DNA methylation at CHH loci, decreasing the expression of scent-related genes. B. Heat stress in R. chinensis significantly downregulated C5-MTase genes. This downregulation coincides with heat shock protein, which decreases DNA methylation through C5-MTase genes and activates the stress-responsive mechanism. C. In water stress, a key gene (RhMKK9) is induced in the MAPK signaling pathway during rehydration. These dynamic changes in DNA methylation, elevated methylation levels in the gene body, and hypomethylation in its promoter help in water recovery
